Members of one enzyme class:

- heterotrimeric G-protein GTPase. GTP + H2O = GDP + phosphate + H(+)
- small monomeric GTPase. GTP + H2O = GDP + phosphate + H(+)
- protein-synthesizing GTPase. GTP + H2O = GDP + phosphate + H(+)
- signal-recognition-particle GTPase. GTP + H2O = GDP + phosphate + H(+)
- dynamin GTPase. GTP + H2O = GDP + phosphate + H(+)
- tubulin GTPase. GTP + H2O = GDP + phosphate + H(+)
- elongation factor 4. GTP + H2O = GDP + phosphate + H(+)

These make up enzyme class EC 3.6.5.-: Hydrolases > Acting on acid anhydrides > Acting on GTP; involved in cellular and subcellular movement.
